MNXR179702: 1,4-alpha-glucan branching enzyme / starch branching enzyme class II (SBE2-1)

Reaction: Starch = 2 Amylose
Not balanced or not checked.
Compounds:
- Starch (MNXM725905; seedM:cpd11657)
- Amylose (MNXM727744; seedM:cpd11735), C6H10O5*2, charge 0, SMILES [*]O[C@H]1O[C@H](CO)[C@@H]([*])[C@H](O)[C@H]1O
EC numbers: 2.4.1.18 (1,4-alpha-glucan branching enzyme)

The same reaction in each source database:
- ModelSEED rxn31229 (1,4-alpha-glucan branching enzyme / starch branching enzyme class II (SBE2-1); R_R02110_p): 2 Amylose = Starch
